Left side:
- ubiquinone-8: CHEBI:61683; formula C49H74O4, charge 0; SMILES COC1=C(OC)C(=O)C(C/C=C(\C)CC/C=C(\C)CC/C=C(\C)CC/C=C(\C)CC/C=C(\C)CC/C=C(\C)CC/C=C(\C)CCC=C(C)C)=C(C)C1=O
- formate (outside): CHEBI:15740; formula CHO2, charge -1; SMILES O=C[O-]
- 2 x H(+) [hydron] (inside): CHEBI:15378; formula H, charge 1; SMILES [H+]
Right side:
- ubiquinol-8: CHEBI:61682; formula C49H76O4, charge 0; SMILES COc1c(O)c(C)c(C/C=C(\C)CC/C=C(\C)CC/C=C(\C)CC/C=C(\C)CC/C=C(\C)CC/C=C(\C)CC/C=C(\C)CCC=C(C)C)c(O)c1OC
- CO2 [carbon dioxide] (outside): CHEBI:16526; formula CO2, charge 0; SMILES O=C=O
- H(+) [hydron] (outside): CHEBI:15378; formula H, charge 1; SMILES [H+]
Reaction SMILES (left to right): COC1=C(OC)C(=O)C(C/C=C(\C)CC/C=C(\C)CC/C=C(\C)CC/C=C(\C)CC/C=C(\C)CC/C=C(\C)CC/C=C(\C)CCC=C(C)C)=C(C)C1=O.[H]C(=O)[O-].[H+].[H+]>>COC1=C(O)C(C)=C(C/C=C(\C)CC/C=C(\C)CC/C=C(\C)CC/C=C(\C)CC/C=C(\C)CC/C=C(\C)CC/C=C(\C)CCC=C(C)C)C(O)=C1OC.O=C=O.[H+]
Status: approved, transport across a membrane, chemically balanced.

Literature: PMID:7747941

These participants make up RHEA:29075: ubiquinone-8 + formate(out) + 2 H(+)(in) = ubiquinol-8 + CO2(out) + H(+)(out)
